Reaction: Pyruvate + (S)-2-Methyl-3-oxopropanoyl-CoA <-> Oxaloacetate + Propanoyl-CoA (SABIO-RK)